ERMN: innate immunity interactions
Curated in InnateDB. Organism: Homo sapiens.

APP physically associates with ERMN (physical association). protein array, PMID 21832049